Regulon: Glycine regulon
Species: Oceanicola batsensis HTCC2597
Database: RegPrecise 3
Biological process: Glycine metabolism
Effector: Glycine
Regulator family: RF00504
Regulog: Glycine - Rhodobacterales
Regulator type: RNA regulatory element
Size: 5 genes in 1 operons
Method: comparative genomics reconstruction; positions are relative to the first gene's start codon

Regulated operons:
Operon gcvT-gcvH-OB2597_14841-RB2654_18573-gcvP
  Element: ACATCGGACAGGGAG... at -219 (score 38.5); TCTGGAGAGTGGCGC... at -127 (score 33.4)
  gcvT (OB2597_14831): Aminomethyltransferase (glycine cleavage system T protein) (EC 2.1.2.10)
  gcvH (OB2597_14836): Glycine cleavage system H protein
  OB2597_14841: glycine dehydrogenase
  RB2654_18573 (OB2597_14846): Uncharacterized conserved protein
  gcvP (OB2597_14851): Glycine dehydrogenase [decarboxylating] (glycine cleavage system P protein) (EC 1.4.4.2)
